PITPNM2, phosphatidylinositol transfer protein, membrane-associated 2 (Homo sapiens)
============================================================

Lipid-related gene in the LIPID MAPS Proteome Database (LMP004521). Gene ID 57605. UniProt Q9BZ72.

Synonyms: NIR-3; NIR3; RDGB2; RDGBA2
Map Location: 12q24.31
Summary: PITPNM2 belongs to a family of membrane-associated phosphatidylinositol transfer domain-containing proteins that share homology with the Drosophila retinal degeneration B (rdgB) protein (Ocaka et al., 2005 [PubMed 15627748]).[supplied by OMIM, Mar 2008]
Function: Catalyzes the transfer of phosphatidylinositol and phosphatidylcholine between membranes (in vitro). Binds calcium ions.
Similarity: Belongs to the PtdIns transfer protein family. PI transfer class IIA subfamily.
Similarity: Contains 1 DDHD domain. {ECO
Subcellular Location: Endomembrane system ; Peripheral membrane protein .
Subunit: Interacts with PTK2B via its C-terminus.
Tissue Specificity: Highly expressed in brain, heart, ovary, testis and thymus. Detected in small intestine, prostate, pancreas, skeletal muscle, liver, colon and placenta.
GO function: calcium ion binding (NAS); lipid binding (IEA)
GO process: metabolic process (NAS); transport (IEA)
GO component: integral component of membrane (NAS); intracellular membrane-bounded organelle (IDA)
Domains: DDHD; HAD-like domain; LNS2, Lipin/Ned1/Smp2; Phosphatidylinositol transfer protein; START-like domain